AMP biosynthesis via salvage pathway in Brucella abortus biovar 1 (strain 9-941)

Class: Purine metabolism

Sub-pathway: AMP from ADP
Step 1 of 1: Adenylate kinase, gene adk (BruAb1_1217), UniProt Q57CS9, EC 2.7.4.3
  AMP + ATP = 2 ADP [RHEA:12973]
  Location: Cytoplasm
  Evidence for the pathway: by sequence model

Sub-pathway: AMP from adenine
Step 1 of 1: Adenine phosphoribosyltransferase, gene apt (BruAb1_1529), UniProt Q57BX7, EC 2.4.2.7
  AMP + diphosphate = 5-phospho-alpha-D-ribose 1-diphosphate + adenine [RHEA:16609]
  Location: Cytoplasm
  Evidence for the pathway: by sequence model
